EC 3.3.2.11: cholesterol-5,6-oxide hydrolase (BRENDA) (part 1 of 2)
Reaction: 5,6alpha-epoxy-5alpha-cholestan-3beta-ol + H2O = 5alpha-cholestane-3beta,5alpha,6beta-triol
Class: Hydrolases > Acting on ether bonds > Ether hydrolases
Synonyms: anti-estrogen binding site, CEHase, ChEH, cholEH, cholesterol 5alpha,6alpha-oxide hydrolase, cholesterol epoxide hydrolase, cholesterol oxide hydrolase, cholesterol-5,6-epoxide hydrolase, cholesterol-epoxide hydrolase, EH_CH

Protein in Rattus norvegicus: male Long Evans rats [Levin 1983, Nashed 1986]; studied in [Nashed 1985, Palakodety 1987, de Medina 2010, Poirot 2013]; male sprague-dawley rats [Astroem 1986, Sevanian 1986]; male Sprague-Dawley [Oesch 1984]
Reaction and mechanism in Rattus norvegicus: 5,6alpha-epoxy-5alpha-cholestan-3beta-ol + H2O = 5alpha-cholestane-3beta,5alpha,6beta-triol (positively charged transition state) [Nashed 1986]; 5,6beta-epoxy-5beta-cholestan-3beta-ol + H2O = 5alpha-cholestane-3beta,5alpha,6beta-triol (positively charged transition state) [Nashed 1986]
Natural substrates and products in Rattus norvegicus: 5,6alpha-epoxy-5alpha-cholestan-3beta-ol + H2O -> cholestane-3beta,5alpha,6beta-triol (regulation, the enzyme is highly substrate specific) [Levin 1983]; the enzyme is distinct from the microsomal epoxide hydrolase EC 3.3.2.9, which shows a wider xenobiotic substrate specificity [Levin 1983]; 5,6alpha-epoxy-5alpha-cholestan-3beta-ol + H2O -> cholestane-3beta,5alpha,6beta-triol [Nashed 1985, Astroem 1986, Nashed 1986, Sevanian 1986]; 5,6beta-epoxy-5beta-cholestan-3beta-ol + H2O -> cholestane-3beta,5alpha,6beta-triol [Nashed 1985, Nashed 1986, Sevanian 1986]; the enzyme is distinct from the microsomal epoxide hydrolase EC 3.3.2.9, which shows a wider substrate specificity [Nashed 1985, Oesch 1984]; 5,6alpha-epoxy-5alpha-cholestan-3beta-ol + H2O -> cholestane-3beta,5alpha,6beta-triol (the enzyme is highly substrate-specific) [Oesch 1984]; the enzyme is distinct from the microsomal epoxide hydrolase EC 3.3.2.9 [Nashed 1986, Sevanian 1986]; 5,6alpha-epoxy-5alpha-cholestan-3beta-ol + H2O -> 5alpha-cholestane-3beta,5alpha,6beta-triol [Poirot 2013]; 5,6beta-epoxy-5alpha-cholestan-3beta-ol + H2O -> 5alpha-cholestane-3beta,5alpha,6beta-triol (best substrate) [Poirot 2013]
Substrates and products in Rattus norvegicus: 5,6alpha-epoxy-5alpha-cholestan-3beta-ol + H2O -> cholestane-3beta,5alpha,6beta-triol (the enzyme is highly substrate-specific; product: i.e. 5,6-glycol) [Levin 1983]; no activity with xenobiotic alkene oxides and arene oxides, e.g. octene 1,2-oxide or benz[a]anthracene 5,6-oxide [Levin 1983]; 5,6alpha-epoxy-5alpha-cholestan-3beta-ol + H2O -> cholestane-3beta,5alpha,6beta-triol (the enzyme is equally active with both stereoisomers) [Nashed 1985, Sevanian 1986]; 5,6beta-epoxy-5beta-cholestan-3beta-ol + H2O -> cholestane-3beta,5alpha,6beta-triol (the enzyme is equally active with both stereoisomers) [Nashed 1985, Sevanian 1986]; 5,6-epoxy-5alpha-cholestan-3beta-ol + H2O -> cholestane-3beta,5alpha,6beta-triol [Palakodety 1987]; 5,6alpha-epoxy-5alpha-cholestan-3beta-ol + H2O -> cholestane-3beta,5alpha,6beta-triol (the enzyme is highly substrate specific) [Astroem 1986]; 5,6alpha-epoxy-5alpha-cholestan-3beta-ol + H2O -> 5alpha-cholestane-3beta,5alpha,6beta-triol [de Medina 2010]; 5,6beta-epoxy-5beta-cholestan-3beta-ol + H2O -> 5alpha-cholestane-3beta,5alpha,6beta-triol [de Medina 2010]
Activators (+) in Rattus norvegicus: acetonitrile (maximal enzyme activity at 6.25% v/v, 19% of maximal activity at 1.25% v/v, 50% of maximal activity at 12.5% v/v, no activity at 18.8% v/v) [Levin 1983]; no effect by 5,6alpha-epoxy-5alpha-cholestan-3beta-ol in vivo, and by EDTA and 2,2-dipyridyl, preferred buffer is 300 mM potassium phosphate at pH 7.4 and 37°C, low activity in Tris and HEPES buffers [Levin 1983]; acetonitrile (activates, maximal at 6.25% v/v) [Nashed 1985]; acetonitrile (maximal enzyme activity at 6.25% v/v) [Palakodety 1987]; 2-acetylaminofluorene induces the enzyme [Palakodety 1987]; acetonitrile (activates at 3% v/v) [Nashed 1986]
Inhibitors (-) in Rattus norvegicus: 3-methylcholanthracene [Levin 1983]; acetone (reduces the activity by 85% at 1.25% v/v, by 50% at 3.75% v/v, and by 56% at 6.25% v/v) [Levin 1983]; Aroclor 1254 [Levin 1983]; benz[a]anthracene 5,6-oxide (non-competitive inhibition) [Levin 1983]; cholestyramine [Levin 1983]; Clofibrate [Levin 1983]; Dimethylsulfoxide (reduces the activity by 42% at 6.25% v/v) [Levin 1983]; gamma-chlordane [Levin 1983]; isosafrole (slight inhibition) [Levin 1983]; methanol (reduces the activity by 86% at 3.75% v/v) [Levin 1983]; no effect by 5,6alpha-epoxy-5alpha-cholestan-3beta-ol in vivo, and by EDTA and 2,2-dipyridyl, preferred buffer is 300 mM potassium phosphate at pH 7.4 and 37°C, low activity in Tris and HEPES buffers [Levin 1983]; octene 1,2-oxide (non-competitive inhibition) [Levin 1983]; Phenobarbital [Levin 1983]; pregnenolone 16alpha-carbonitrile [Levin 1983]; tetrahydrofuran (reduces the activity by 86% at 6.25% v/v) [Levin 1983]; trans-stilbene oxide [Levin 1983]; 5,6alpha-imino-5alpha-cholestan-3beta-ol (strong inhibition) [Nashed 1985]; 9,10-iminophenanthrene [Nashed 1985]; cholestane-3beta,5alpha,6alpha-triol (IC50 is 0.110 mM) [Nashed 1985]; cholestane-3beta,5alpha,6beta-triol (IC50 is 0.03 mM) [Nashed 1985]; cholestane-3beta,5beta,6alpha-triol (IC50 is 0.085 mM) [Nashed 1985]; cholestane-3beta,5beta,6beta-triol (IC50 is 0.118 mM) [Nashed 1985]; cholesterol (IC50 is above 0.125 mM) [Nashed 1985]; Iminosqualene [Nashed 1985]; oxidosqualene (IC50 is above 0.16 mM) [Nashed 1985]; 9-fluorenone (slight inhibition) [Palakodety 1987]; chalcone [Palakodety 1987]; ellipticine [Palakodety 1987]; harman [Palakodety 1987]; Isoquinoline (slight inhibition) [Palakodety 1987]; Metyrapone (weak inhibition in hyperplastic nodules, not in normal tissue) [Palakodety 1987]; comparison of inhibition level in microsomes of normal liver tissue and liver hyperplastic nodules, remaining activities, overview [Palakodety 1987]; norharman [Palakodety 1987]; 5,6alpha-imino-5alpha-cholestane-3beta-ol (specific inhibition of cholesterol-5,6-epoxide hydrolase) [Oesch 1984]; no inhibition by 1,1,1-trichloropropene oxide [Oesch 1984]; 5,6alpha-imino-5alpha-cholestan-3beta-ol (strong, specific, competitive inhibition) [Nashed 1986]; 7-dehydrocholesterol 5,6 beta-oxide (specific, mechanism-based inhibitor) [Nashed 1986]; 5,6alpha-epoxy-5alpha-cholestan-3beta-ol (competitive to 5,6beta-epoxy-5alpha-cholestan-3beta-ol) [Sevanian 1986]; 5,6beta-epoxy-5beta-cholestan-3beta-ol (competitive to 5,6alpha-epoxy-5alpha-cholestan-3beta-ol) [Sevanian 1986]
Inhibitors (-) in Rattus norvegicus: 6-oxocholestanol [Sevanian 1986, de Medina 2010]; 7-oxocholestanol [Sevanian 1986, de Medina 2010]; 7-oxocholesterol [Sevanian 1986, de Medina 2010]; cholestane-3beta,5alpha,6beta-triol (product inhibition) [Sevanian 1986]; no inhibition by isoquinoline, styrene oxide, cyclohexane oxide, benzil, cholesterol, and cholic acid [Sevanian 1986]; (11beta,17beta)-11-{4-[2-(Dimethylamino)ethoxy]phenyl}estra-1,3,5(10)-triene-3,17-diol [de Medina 2010]; (4-(2-morpholinoethoxy)phenyl)(phenyl)methanone [de Medina 2010]; (4-(6-(allyl (methyl)amino)hexyloxy)phenyl)(4-bromophenyl)methanone [de Medina 2010]; (E)-N,3,6,6-tetra methyl-N-(naphthalene-1-ylmethyl)hept-2-en-4-yn-1-amine [de Medina 2010]; (E)-N-(4-(3-chloro-4-cyclohexylphenyl)but-3-enyl)-N-ethylcyclohexanamine [de Medina 2010]; 1-(2-(4-(2-phenylpropan-2-yl) phenoxy)ethyl)pyrrolidine [de Medina 2010]; 1-(2-(4-benzylphenoxy)ethyl)-pyrrolidine [de Medina 2010]; 1-(4-(2-morpholino ethoxy)phenyl)-2-phenylethanone [de Medina 2010]; 1-[2-[4-[(Z)-1-(4-methoxyphenyl)-2-nitro-2-phenylethenyl]phenoxy]ethyl]pyrrolidine [de Medina 2010]; 2-(4-benzylphenoxy)-N,N-diethylethanamine [de Medina 2010]; 2-(4-chlorophenyl)-1-(4-(2-(diethylamino)ethoxy)phenyl)-1-p-tolyl ethanol [de Medina 2010]; 2-(diethylamino)ethyl 2,2-diphenylpentanoate [de Medina 2010]; 2-[4-[(Z)-2-chloro-1,2-di (phenyl)ethenyl]phenoxy]-N,N-diethylethanamine [de Medina 2010]; 3-beta-(2-(diethyl amino)ethoxy)androst-5-en-17-one [de Medina 2010]; 4-(2-(4-(2-phenylpropan-2-yl)phenoxy)ethyl)morpholine [de Medina 2010]; 4-(2-(4-benzylphenoxy)ethyl)morpholine [de Medina 2010]; 4-(4-(4-chloro phenyl)-4-hydroxypiperidin-1-yl)-1-(4-fluorophenyl)butan-1-one [de Medina 2010]; 4-[(Z)-1-[4-(2-dimethylaminoethyloxy)phenyl]-2-phenyl but-1-enyl]phenol [de Medina 2010]; 6-oxo-5-alpha-hydroxycholestanol [de Medina 2010]; 7alpha-hydroxycholesterol [de Medina 2010]; 7beta-hydroxycholesterol [de Medina 2010]; AC-915 [de Medina 2010]; alpha-linolenic acid [de Medina 2010]; amiodarone [de Medina 2010]; arachidonic acid [de Medina 2010]; cholestane-3beta,5alpha,6beta-triol [de Medina 2010]; docosahexaenoic acid [de Medina 2010]; ibogaine [de Medina 2010]; N-(3,4-dichlorophenethyl)-N-methyl-2-(pyrrolidin-1-yl)ethanemine [de Medina 2010]; oleic acid [de Medina 2010]; phenyl{4-[2-(pyrrolidin-1-yl)ethoxy]phenyl}methanone [de Medina 2010]; rimcazole [de Medina 2010]; tamoxifen (0.01 mM, competitive) [de Medina 2010]; trans-1,4-bis(2-chlorobenzaminomethyl)cyclohexane [de Medina 2010]
Inhibitors (-) in Rattus norvegicus: trifluoroperazine [de Medina 2010]; [6-hydroxy-2-(4-hydroxyphenyl)-1-benzothiophen-3-yl]-[4-(2-piperidin-1-ylethoxy)phenyl]methanone [de Medina 2010]; tamoxifen [Poirot 2013]
Ki in Rattus norvegicus: 0.000085 mM for 5,6alpha-imino-5alpha-cholestan-3beta-ol (pH 7.4, 37°C, versus 5,6alpha-epoxy-5alpha-cholestan-3beta-ol) [Nashed 1985]; 0.0366 mM for Iminosqualene (pH 7.4, 37°C, versus 5,6alpha-epoxy-5alpha-cholestan-3beta-ol) [Nashed 1985]; 0.126 mM for 9,10-iminophenanthrene (pH 7.4, 37°C, versus 5,6alpha-epoxy-5alpha-cholestan-3beta-ol) [Nashed 1985]; inhibition kinetics at pH 8.0, 37°C, 6.5% v/v acetonitrile [Nashed 1986]; 0.0037 mM for 5,6beta-epoxy-5beta-cholestan-3beta-ol (pH 7.4, 37°C, versus 5,6alpha-epoxy-5alpha-cholestan-3beta-ol) [Sevanian 1986]; 0.0044 mM for 5,6alpha-epoxy-5alpha-cholestan-3beta-ol (pH 7.4, 37°C, versus 5,6beta-epoxy-5alpha-cholestan-3beta-ol) [Sevanian 1986]; 0.000006 mM for (E)-N-(4-(3-chloro-4-cyclohexylphenyl)but-3-enyl)-N-ethylcyclohexanamine (pH 7.4, 37°C) [de Medina 2010]; 0.000009 mM for 2-[4-[(Z)-2-chloro-1,2-di (phenyl)ethenyl]phenoxy]-N,N-diethylethanamine (pH 7.4, 37°C) [de Medina 2010]; 0.000018 mM for 1-[2-[4-[(Z)-1-(4-methoxyphenyl)-2-nitro-2-phenylethenyl]phenoxy]ethyl]pyrrolidine (pH 7.4, 37°C) [de Medina 2010]; 0.000027 mM for 1-(2-(4-benzylphenoxy)ethyl)-pyrrolidine (pH 7.4, 37°C) [de Medina 2010]; 0.000027 mM for 4-(2-(4-benzylphenoxy)ethyl)morpholine (pH 7.4, 37°C) [de Medina 2010]; 0.000034 mM for tamoxifen (pH 7.4, 37°C) [de Medina 2010]; 0.000035 mM for 1-(2-(4-(2-phenylpropan-2-yl) phenoxy)ethyl)pyrrolidine (pH 7.4, 37°C) [de Medina 2010]; 0.000036 mM for [6-hydroxy-2-(4-hydroxyphenyl)-1-benzothiophen-3-yl]-[4-(2-piperidin-1-ylethoxy)phenyl]methanone (pH 7.4, 37°C) [de Medina 2010]; 0.000039 mM for 2-(4-chlorophenyl)-1-(4-(2-(diethylamino)ethoxy)phenyl)-1-p-tolyl ethanol (pH 7.4, 37°C) [de Medina 2010]; 0.000057 mM for 4-(2-(4-(2-phenylpropan-2-yl)phenoxy)ethyl)morpholine (pH 7.4, 37°C) [de Medina 2010]; 0.000062 mM for 2-(4-benzylphenoxy)-N,N-diethylethanamine (pH 7.4, 37°C) [de Medina 2010]; 0.000089 mM for (4-(6-(allyl (methyl)amino)hexyloxy)phenyl)(4-bromophenyl)methanone (pH 7.4, 37°C) [de Medina 2010]; 0.00009 mM for 3-beta-(2-(diethyl amino)ethoxy)androst-5-en-17-one (pH 7.4, 37°C) [de Medina 2010]; 0.000099 mM for N-(3,4-dichlorophenethyl)-N-methyl-2-(pyrrolidin-1-yl)ethanemine (pH 7.4, 37°C) [de Medina 2010]; 0.000135 mM for trifluoroperazine (pH 7.4, 37°C) [de Medina 2010]; 0.000145 mM for 4-[(Z)-1-[4-(2-dimethylaminoethyloxy)phenyl]-2-phenyl but-1-enyl]phenol (pH 7.4, 37°C) [de Medina 2010]; 0.000155 mM for (11beta,17beta)-11-{4-[2-(Dimethylamino)ethoxy]phenyl}estra-1,3,5(10)-triene-3,17-diol (pH 7.4, 37°C) [de Medina 2010]
Ki in Rattus norvegicus: 0.000203 mM for phenyl{4-[2-(pyrrolidin-1-yl)ethoxy]phenyl}methanone (pH 7.4, 37°C) [de Medina 2010]; 0.000241 mM for (4-(2-morpholinoethoxy)phenyl)(phenyl)methanone (pH 7.4, 37°C) [de Medina 2010]; 0.000649 mM for trans-1,4-bis(2-chlorobenzaminomethyl)cyclohexane (pH 7.4, 37°C) [de Medina 2010]; 0.000733 mM for amiodarone (pH 7.4, 37°C) [de Medina 2010]; 0.000864 mM for 7-oxocholestanol (pH 7.4, 37°C) [de Medina 2010]; 0.000902 mM for 1-(4-(2-morpholino ethoxy)phenyl)-2-phenylethanone (pH 7.4, 37°C) [de Medina 2010]; 0.0019 mM for 2-(diethylamino)ethyl 2,2-diphenylpentanoate (pH 7.4, 37°C) [de Medina 2010]; 0.002 mM for ibogaine (pH 7.4, 37°C) [de Medina 2010]; 0.0023 mM for 6-oxocholestanol (pH 7.4, 37°C) [de Medina 2010]; 0.0023 mM for rimcazole (pH 7.4, 37°C) [de Medina 2010]; 0.0035 mM for AC-915 (pH 7.4, 37°C) [de Medina 2010]; 0.0042 mM for 7-oxocholesterol (pH 7.4, 37°C) [de Medina 2010]; 0.0061 mM for 7alpha-hydroxycholesterol (pH 7.4, 37°C) [de Medina 2010]; 0.0069 mM for 7beta-hydroxycholesterol (pH 7.4, 37°C) [de Medina 2010]; 0.0085 mM for 6-oxo-5-alpha-hydroxycholestanol (pH 7.4, 37°C) [de Medina 2010]; 0.0091 mM for (E)-N,3,6,6-tetra methyl-N-(naphthalene-1-ylmethyl)hept-2-en-4-yn-1-amine (pH 7.4, 37°C) [de Medina 2010]; 0.0097 mM for cholestane-3beta,5alpha,6beta-triol (pH 7.4, 37°C) [de Medina 2010]; 0.012 mM for docosahexaenoic acid (pH 7.4, 37°C) [de Medina 2010]; 0.018 mM for 4-(4-(4-chloro phenyl)-4-hydroxypiperidin-1-yl)-1-(4-fluorophenyl)butan-1-one (pH 7.4, 37°C) [de Medina 2010]; 0.024 mM for arachidonic acid (pH 7.4, 37°C) [de Medina 2010]; 0.0363 mM for alpha-linolenic acid (pH 7.4, 37°C) [de Medina 2010]; 0.054 mM for oleic acid (pH 7.4, 37°C) [de Medina 2010]
IC50 in Rattus norvegicus: 0.03 mM for cholestane-3beta,5alpha,6beta-triol (IC50 is 0.03 mM) [Nashed 1985]; 0.085 mM for cholestane-3beta,5beta,6alpha-triol (IC50 is 0.085 mM) [Nashed 1985]; 0.11 mM for cholestane-3beta,5alpha,6alpha-triol (IC50 is 0.110 mM) [Nashed 1985]; 0.118 mM for cholestane-3beta,5beta,6beta-triol (IC50 is 0.118 mM) [Nashed 1985]; 0.125 mM for cholesterol (IC50 is above 0.125 mM) [Nashed 1985]; 0.16 mM for oxidosqualene (IC50 is above 0.16 mM) [Nashed 1985]
KM in Rattus norvegicus: kinetics [Nashed 1985, Sevanian 1986]; 0.00091 mM for 5,6-epoxy-5alpha-cholestan-3beta-ol (pH 7.4, 37°C, normal liver tissue microsomes) [Palakodety 1987]; 0.0037 mM for 5,6alpha-epoxy-5alpha-cholestan-3beta-ol (pH 7.4, 37°C, versus 5,6beta-epoxy-5alpha-cholestan-3beta-ol) [Sevanian 1986]; 0.0044 mM for 5,6beta-epoxy-5beta-cholestan-3beta-ol (pH 7.4, 37°C, versus 5,6alpha-epoxy-5alpha-cholestan-3beta-ol) [Sevanian 1986]; 0.0074 mM for 5,6alpha-epoxy-5alpha-cholestan-3beta-ol (pH 7.4, 37°C) [de Medina 2010]
Specific activity in Rattus norvegicus: evaluation of substrate solubilization solvents for enzyme assay, preferred buffer is 300 mM potassium phosphate at pH 7.4 and 37°C [Levin 1983]; 0.00123 µmol/min/mg (liver microsomes) [Levin 1983]; 0.00052 µmol/min/mg (liver microsomes, substrate 5,6beta-epoxy-5alpha-cholestan-3beta-ol) [Nashed 1985]; 0.00108 µmol/min/mg (liver microsomes, substrate 5,6alpha-epoxy-5alpha-cholestan-3beta-ol) [Nashed 1985]; 0.00007 µmol/min/mg (microsomes from hyperplastic nodules) [Palakodety 1987]; 0.00017 µmol/min/mg (microsomes from normal liver tissue) [Palakodety 1987]; specific activity in different tissues and subcellular fractions [Astroem 1986]; 0.00018 µmol/min/mg (Golgi apparatus I) [Astroem 1986]; 0.00065 µmol/min/mg (smooth microsomes) [Astroem 1986]; 0.00068 µmol/min/mg (rough microsomes) [Astroem 1986]; 0.00045 µmol/min/mg (liver microsomes, substrate 5,6beta-epoxy-5alpha-cholestan-3beta-ol) [Sevanian 1986]; 0.00048 µmol/min/mg (liver microsomes, substrate 5,6alpha-epoxy-5alpha-cholestan-3beta-ol) [Sevanian 1986]
Function in Rattus norvegicus: physiological function (primary and secondary products of the enzyme's activity have tumor promoting and carcinogenic activity) [Poirot 2013]
Localisation in Rattus norvegicus: microsome [Levin 1983, Nashed 1985, Palakodety 1987, Oesch 1984, Nashed 1986, de Medina 2010]; Golgi apparatus [Astroem 1986]; microsome (similar enzyme activity in smooth and rough microsomes) [Astroem 1986]; subcellular distribution analysis, no or low activity in cytosol, plasma membrane, Golgi apparatus II, and nucleus, overview [Astroem 1986]
Source tissue in Rattus norvegicus: liver [Levin 1983, Nashed 1985, Oesch 1984, Nashed 1986, Sevanian 1986, de Medina 2010]; liver (normal tissue and hyperplastic nodules) [Palakodety 1987]; brain (low activity) [Astroem 1986]; intestine (epithelium, low activity) [Astroem 1986]; kidney (low activity) [Astroem 1986]; liver (highest enzyme activity) [Astroem 1986]; tissue distribution analysis, no or poor activity in lung and spleen [Astroem 1986]; testis (low activity) [Astroem 1986]
pH optimum in Rattus norvegicus: 7.4 [Levin 1983, Nashed 1986]; 7.4 (assay at) [Nashed 1985, Palakodety 1987, Sevanian 1986, de Medina 2010]
pH range in Rattus norvegicus: 6.8-9 (80-90% of maximal activity at pH 6.8 and pH 7.7, 33% at pH 9.0) [Levin 1983]
Temperature optimum in Rattus norvegicus: 37 °C (assay at) [Levin 1983, Nashed 1985, Palakodety 1987, Nashed 1986, Sevanian 1986, de Medina 2010]
Storage in Rattus norvegicus: -90°C, liver microsomes, enzyme is stable during repeated freezing and thawing [Levin 1983]
Oxidation stability in Rattus norvegicus: acetone reduces the activity by 85% at 1.25% v/v, by 50% at 3.75% v/v, and by 56% at 6.25% v/v [Levin 1983]; acetonitrile activates the enzyme at moderate concentration, maximal enzyme activity at 6.25% v/v, 19% of maximal activity at 1.25% v/v, 50% of maximal activity at 12.5% v/v, no activity at 18.8% v/v [Levin 1983]; dimethylsulfoxide reduces the activity by 42% at 6.25% v/v [Levin 1983]; methanol reduces the activity by 86% at 3.75% v/v [Levin 1983]; tetrahydrofuran reduces the activity by 86% at 6.25% v/v [Levin 1983]
Purification in Rattus norvegicus: partially from liver by micosome preparation and immunoprecipitation, separation from the xenobiotic epoxide hydrolase, EC 3.3.2.9 [Levin 1983]; liver microsome preparation [Nashed 1985]; partially by subcellular fractionation [Astroem 1986]; from microsomes, separation from EC 3.3.2.9 by immunoprecipitation [Oesch 1984]; partially by microsome preparation [Nashed 1986, Sevanian 1986]
Names used in Rattus norvegicus: cholesterol epoxide hydrolase [Palakodety 1987, Astroem 1986]; cholEH [Astroem 1986]; cholesterol 5alpha,6alpha-oxide hydrolase [Oesch 1984]; EH_CH [Oesch 1984]; cholesterol oxide hydrolase [Nashed 1986]; cholesterol-epoxide hydrolase [Sevanian 1986]; ChEH [de Medina 2010, Poirot 2013]; cholesterol-5,6-epoxide hydrolase [de Medina 2010, Poirot 2013]

Protein in Homo sapiens: studied in [Nashed 1985, de Medina 2010, Segala 2013, Silvente-Poirot 2012, Voisin 2017, Poirot 2018, Griffiths 2019]
Natural substrates and products in Homo sapiens: 5,6alpha-epoxy-5alpha-cholestan-3beta-ol + H2O -> cholestane-3beta,5alpha,6beta-triol [Nashed 1985]; the enzyme is distinct from the microsomal epoxide hydrolase EC 3.3.2.9, which shows a wider substrate specificity [Nashed 1985]; 5,6alpha-epoxy-5alpha-cholestan-3beta-ol + H2O -> 5alpha-cholestane-3beta,5alpha,6beta-triol [Segala 2013, Silvente-Poirot 2012, Poirot 2018, Griffiths 2019]; 5,6beta-epoxy-5alpha-cholestan-3beta-ol + H2O -> 5alpha-cholestane-3beta,5alpha,6beta-triol [Segala 2013, Griffiths 2019]; 5,6beta-epoxy-5alpha-cholestan-3beta-ol + H2O -> 5alpha-cholestane-3beta,5alpha,6beta-triol (better substrate) [Silvente-Poirot 2012]
Substrates and products in Homo sapiens: 5,6alpha-epoxy-5alpha-cholestan-3beta-ol + H2O -> cholestane-3beta,5alpha,6beta-triol (the enzyme is equally active with both stereoisomers) [Nashed 1985]; 5,6beta-epoxy-5beta-cholestan-3beta-ol + H2O -> cholestane-3beta,5alpha,6beta-triol (the enzyme is equally active with both stereoisomers) [Nashed 1985]; 5,6alpha-epoxy-5alpha-cholestan-3beta-ol + H2O -> 5alpha-cholestane-3beta,5alpha,6beta-triol [de Medina 2010]; 5,6beta-epoxy-5beta-cholestan-3beta-ol + H2O -> 5alpha-cholestane-3beta,5alpha,6beta-triol [de Medina 2010]; 5,6alpha-epoxy-5alpha-cholestan-3beta-ol + H2O -> cholestane-3beta,5alpha,6beta-triol [Voisin 2017]
Inhibitors (-) in Homo sapiens: 1-(2-(4-benzylphenoxy)ethyl)pyrrolidin hydrochloride [Segala 2013]; tamoxifen [Segala 2013, Silvente-Poirot 2012, Voisin 2017, Poirot 2018]; 4-hydroxy-tamoxifen [Silvente-Poirot 2012]; 6-ketocholestanol [Silvente-Poirot 2012]; 7-ketocholestanol [Silvente-Poirot 2012]; 7-ketocholesterol [Silvente-Poirot 2012]; alpha-linolenic acid [Silvente-Poirot 2012]; amiodarone [Silvente-Poirot 2012]; arachidonic acid [Silvente-Poirot 2012]; cholestane-3beta,5alpha,6beta-triol [Silvente-Poirot 2012]; clomiphene [Silvente-Poirot 2012, Voisin 2017]; docosahexaenoic acid [Silvente-Poirot 2012]; haloperidol [Silvente-Poirot 2012]; N-pyrrolidino-2-[4-(benzyl)-phenoxy]-ethanamine [Silvente-Poirot 2012]; oleic acid [Silvente-Poirot 2012]; raloxifene [Silvente-Poirot 2012, Voisin 2017]; SR31747A [Silvente-Poirot 2012]; terbinafine [Silvente-Poirot 2012]; tesmilifene [Silvente-Poirot 2012, Voisin 2017, Poirot 2018]; trifluoroperazine [Silvente-Poirot 2012]; U-18666A [Silvente-Poirot 2012]; 1-[2-[4-(phenylmethyl)phenoxy]ethyl]-pyrrolidine [Voisin 2017]; 4-hydroxytamoxifen [Voisin 2017]; dendrogenin A [Voisin 2017]; rimcazole [Voisin 2017]; 6-oxo-cholestan-3beta,5alpha-diol (OCDO, inhibition of the ChEH activity by OCDO, at higher concentration OCDO is reported to inhibit cholesterol biosynthesis from mevalonate but not from acetate at the D8D7I step (the catalytic subunit of ChEH), leading to the accumulation of Delta-8 sterols. Identification of OCDO as an oncometabolite in humans) [Poirot 2018]; dendrogenin A (DDA) [Poirot 2018]
Ki in Homo sapiens: 0.000006 mM for SR31747A (pH and temperature not specified in the publication) [Silvente-Poirot 2012]; 0.000027 mM for N-pyrrolidino-2-[4-(benzyl)-phenoxy]-ethanamine (pH and temperature not specified in the publication) [Silvente-Poirot 2012]; 0.000034 mM for tamoxifen (pH and temperature not specified in the publication) [Silvente-Poirot 2012]; 0.000036 mM for raloxifene (pH and temperature not specified in the publication) [Silvente-Poirot 2012]; 0.000062 mM for tesmilifene (pH and temperature not specified in the publication) [Silvente-Poirot 2012]; 0.00009 mM for U-18666A (pH and temperature not specified in the publication) [Silvente-Poirot 2012]; 0.000135 mM for trifluoroperazine (pH and temperature not specified in the publication) [Silvente-Poirot 2012]; 0.000145 mM for 4-hydroxy-tamoxifen (pH and temperature not specified in the publication) [Silvente-Poirot 2012]; 0.000733 mM for amiodarone (pH and temperature not specified in the publication) [Silvente-Poirot 2012]; 0.0042 mM for 7-ketocholesterol (pH and temperature not specified in the publication) [Silvente-Poirot 2012]; 0.0091 mM for terbinafine (pH and temperature not specified in the publication) [Silvente-Poirot 2012]; 0.0097 mM for cholestane-3beta,5alpha,6beta-triol (pH and temperature not specified in the publication) [Silvente-Poirot 2012]; 0.012 mM for docosahexaenoic acid (pH and temperature not specified in the publication) [Silvente-Poirot 2012]; 0.018 mM for haloperidol (pH and temperature not specified in the publication) [Silvente-Poirot 2012]; 0.024 mM for arachidonic acid (pH and temperature not specified in the publication) [Silvente-Poirot 2012]; 0.036 mM for alpha-linolenic acid (pH and temperature not specified in the publication) [Silvente-Poirot 2012]; 0.054 mM for oleic acid (pH and temperature not specified in the publication) [Silvente-Poirot 2012]
IC50 in Homo sapiens: 0.0000599 mM for tamoxifen (pH and temperature not specified in the publication) [Segala 2013]; 0.000765 mM for 1-(2-(4-benzylphenoxy)ethyl)pyrrolidin hydrochloride (pH and temperature not specified in the publication) [Segala 2013]; 0.00006 mM for clomiphene (MDA-MB231 cells, pH not specified in the publication, temperature not specified in the publication) [Voisin 2017]; 0.000064 mM for clomiphene (MCF-7 cells, pH not specified in the publication, temperature not specified in the publication) [Voisin 2017]; 0.000065 mM for 4-hydroxytamoxifen (MDA-MB231 cells, pH not specified in the publication, temperature not specified in the publication) [Voisin 2017]; 0.000069 mM for raloxifene (MDA-MB231 cells, pH not specified in the publication, temperature not specified in the publication) [Voisin 2017]; 0.00007 mM for tamoxifen (MDA-MB231 cells, pH not specified in the publication, temperature not specified in the publication) [Voisin 2017]; 0.000095 mM for 4-hydroxytamoxifen (MCF-7 cells, pH not specified in the publication, temperature not specified in the publication) [Voisin 2017]; 0.0001 mM for raloxifene (MCF-7 cells, pH not specified in the publication, temperature not specified in the publication) [Voisin 2017]; 0.00011 mM for tamoxifen (MCF-7 cells, pH not specified in the publication, temperature not specified in the publication) [Voisin 2017]; 0.000172 mM for tesmilifene (MDA-MB231 cells, pH not specified in the publication, temperature not specified in the publication) [Voisin 2017]; 0.00021 mM for tesmilifene (MCF-7 cells, pH not specified in the publication, temperature not specified in the publication) [Voisin 2017]; 0.000231 mM for 1-[2-[4-(phenylmethyl)phenoxy]ethyl]-pyrrolidine (MDA-MB231 cells, pH not specified in the publication, temperature not specified in the publication) [Voisin 2017]; 0.00025 mM for 1-[2-[4-(phenylmethyl)phenoxy]ethyl]-pyrrolidine (MCF-7 cells, pH not specified in the publication, temperature not specified in the publication) [Voisin 2017]; 0.000313 mM for dendrogenin A (MDA-MB231 cells, pH not specified in the publication, temperature not specified in the publication) [Voisin 2017]; 0.00035 mM for dendrogenin A (MCF-7 cells, pH not specified in the publication, temperature not specified in the publication) [Voisin 2017]; 0.003 mM for rimcazole (MCF-7 cells, pH not specified in the publication, temperature not specified in the publication) [Voisin 2017]; 0.0035 mM for rimcazole (MDA-MB231 cells, pH not specified in the publication, temperature not specified in the publication) [Voisin 2017]
KM in Homo sapiens: kinetics [Nashed 1985]
Specific activity in Homo sapiens: 0.00038 µmol/min/mg (liver microsomes, substrate 5,6beta-epoxy-5alpha-cholestan-3beta-ol) [Nashed 1985]; 0.00108 µmol/min/mg (liver microsomes, substrate 5,6alpha-epoxy-5alpha-cholestan-3beta-ol) [Nashed 1985]
Function in Homo sapiens: malfunction (knockdown of D8D7I (3beta-hydroxysterol-DELTA8-DELTA7-isomerase) and DHCR7 (3beta-hydroxysterol-DELTA7-reductase) abolishes ChEH activity. D8D7I and DHCR7 cooperate in the ChEH activity) [de Medina 2010]; physiological function (the existence of ChEH activity in MCF-7 cells, and thus ChEH inhibition and accumulation are likely to play a role in the mechanism of induction of breast cancer cell differentiation and apoptosis by antiestrogen binding site (AEBS) ligands that require sterol autoxidation products) [de Medina 2010]; physiological function (the enzyme plays a potential role in cancer progression and resistance) [Silvente-Poirot 2012]; metabolism (cholesterol-5,6-epoxide pathway in normal breast and breast cancers, overview) [Poirot 2018]; physiological function (in breast tumors from patients, OCDO production as well as the expression of the enzymes involved in the pathway producing 6-oxo-cholestan-3beta,5alpha-diol (OCDO), namely ChEH subunits and 11beta-hydroxysteroid dehydrogenase of type 2 (HSD2), are higher compared to normal tissues, and overexpression of these enzymes correlates with a higher risk of patient death, indicating that this onco-metabolism is of major importance to breast cancer pathology. The ChEH product 5alpha-cholestane-3beta,5alpha,6beta-triol is metabolized into OCDO) [Poirot 2018]; malfunction (patients suffering the lysosomal storage diseases Niemann-Pick types A, B, C1 and C2 (NPA, NPB, NPC) show elevated 5alpha-cholestane-3beta,5alpha,6beta-triol in plasma, presumably derived from free radical oxidation of cholesterol to 5,6-epoxycholesterol followed by hydrolysis to the triol by enzyme cholesterol epoxide hydrolase, ChEH) [Griffiths 2019]; metabolism (the enzymes ChEH, HSD11B1 and HSD11B2, and CYP27A1 sit at a fulcrum balancing the formation from 5alpha,6-epoxycholesterol of the tumour suppressor DDA and from 5,6-epoxycholesterol, through 5alpha-cholestane-3beta,5alpha,6beta-triol, the oncometabolite 3beta,5alpha-diHC-6O or the bile acid 3beta,5alpha,6beta-trihydroxycholanoic acid. 26-hydroxy-7-oxocholesterol activates the Hedgehog signalling pathway, constitutive activation of which is linked to tumorigenesis further connecting the HSD11B and CYP27A1 enzymes to oncology) [Griffiths 2019]; physiological function (5,6-epoxycholesterol is hydrolysed by the enzyme cholesterol epoxide hydrolase (ChEH) to 3beta,5alpha,6beta-triol which itself is oxidised by hydroxysteroid dehydrogenase (HSD), steps leading to the acidic pathway of bile acid biosynthesis) [Griffiths 2019]
Expression in Homo sapiens: up-regulated (enzyme ChEH is upregulated in breast cancer compared to healthy breast tissue) [Poirot 2018]
Localisation in Homo sapiens: microsome [Nashed 1985, de Medina 2010]; endoplasmic reticulum [Silvente-Poirot 2012]; extracellular [Griffiths 2019]
Source tissue in Homo sapiens: liver [Nashed 1985]; MCF-7 cell [de Medina 2010, Segala 2013, Silvente-Poirot 2012, Voisin 2017, Poirot 2018]; MDA-MB-231 cell [Segala 2013, Voisin 2017]; brain [Silvente-Poirot 2012]; intestinal epithelium [Silvente-Poirot 2012]; kidney [Silvente-Poirot 2012]; liver (richest source tissue) [Silvente-Poirot 2012]; lung [Silvente-Poirot 2012]; skin [Silvente-Poirot 2012]; spleen [Silvente-Poirot 2012]; testis [Silvente-Poirot 2012]; breast [Poirot 2018]; breast cancer cell (enzyme ChEH is upregulated) [Poirot 2018]; ChEH is expressed in most mammalian cells [Poirot 2018]; blood plasma [Griffiths 2019]
pH optimum in Homo sapiens: 7.4 (assay at) [Nashed 1985]
Temperature optimum in Homo sapiens: 37 °C (assay at) [Nashed 1985]
Purification in Homo sapiens: liver microsome preparation [Nashed 1985]
Application in Homo sapiens: medicine (in breast cancer tissue, cholesterol epoxide hydrolase ChEH metabolizes cholesterol-5,6-epoxide into cholestane-3beta,5alpha,6beta-triol, which is transformed into the oncometabolite 6-oxo-cholestan-3beta,5alpha-diol by 11beta-hydroxysteroid-dehydrogenase 11betaHSD2. ChEH inhibition and 11betaHSD2 silencing inhibit 6-oxo-cholestan-3beta,5alpha-diol production and tumor growth. Patient breast cancer samples show significantly increased 6-oxocholestan-3beta,5alpha-diol levels and greater ChEH and 11betaHSD2 protein expression compared with normal tissues, and 11betaHSD2 and ChEH overexpression correlate with a higher risk of patient death) [Voisin 2017]; drug development (the enzyme is a target for inhibition of the 6-oxo-cholestan-3beta,5alpha-diol (OCDO) biosynthesis in cancer therapy) [Poirot 2018]
Names used in Homo sapiens: ChEH [de Medina 2010, Segala 2013, Silvente-Poirot 2012, Poirot 2018, Griffiths 2019]; cholesterol-5,6-epoxide hydrolase [de Medina 2010, Segala 2013, Poirot 2018]; anti-estrogen binding site (cholesterol epoxide hydrolase is a heterooligomeric complex called the anti-estrogen binding site comprising 3beta-hydroxysterol-DELTA8-DELTA7-isomerase and 3beta-hydroxysterol-DELTA7-reductase) [Silvente-Poirot 2012]; cholesterol epoxide hydrolase [Silvente-Poirot 2012, Poirot 2018, Griffiths 2019]

References:
[Levin 1983] Levin, W.; Michaud, D.P.; Thomas, P.E.; Jerina, D.M. Distinct rat hepatic microsomal epoxide hydrolases catalyze the hydration of cholesterol 5,6alpha-oxide and certain xenobiotic alkene and arene oxides (1983), Arch. Biochem. Biophys., 220, 485-494.
[Nashed 1985] Nashed, N.T.; Michaud, D.P.; Levin, W.; Jerina, D.M. Properties of liver microsomal cholesterol 5,6-oxide hydrolase (1985), Arch. Biochem. Biophys., 241, 149-162.
[Palakodety 1987] Palakodety, R.B.; Vaz, A.D.; Griffin, M.J. Microsomal cholesterol epoxide hydrolase activity in 2-acetylaminofluorene-induced rat liver hyperplastic nodules (1987), Biochem. Pharmacol., 36, 2424-2427.
[Astroem 1986] Astroem, A.; Eriksson, M.; Eriksson, L.C.; Birberg, W.; Pilotti, A.; DePierre, J.W. Subcellular and organ distribution of cholesterol epoxide hydrolase in the rat (1986), Biochim. Biophys. Acta, 882, 359-366.
[Oesch 1984] Oesch, F.; Timms, C.W.; Walker, C.H.; Guenthner, T.M.; Sparrow, A.; Watabe, T.; Wolf, C.R. Existence of multiple forms of microsomal epoxide hydrolases with radically different substrate specificities (1984), Carcinogenesis, 5, 7-9.
[Nashed 1986] Nashed, N.T.; Michaud, D.P.; Levin, W.; Jerina, D.M. 7-Dehydrocholesterol 5,6 beta-oxide as a mechanism-based inhibitor of microsomal cholesterol oxide hydrolase (1986), J. Biol. Chem., 261, 2510-2513.
[Sevanian 1986] Sevanian, A.; McLeod, L.L. Catalytic properties and inhibition of hepatic cholesterol-epoxide hydrolase (1986), J. Biol. Chem., 261, 54-59.
[de Medina 2010] de Medina, P.; Paillasse, M.R.; Segala, G.; Poirot, M.; Silvente-Poirot, S. Identification and pharmacological characterization of cholesterol-5,6-epoxide hydrolase as a target for tamoxifen and AEBS ligands (2010), Proc. Natl. Acad. Sci. USA, 107, 13520-13525.
[Segala 2013] Segala, G.; de Medina, P.; Iuliano, L.; Zerbinati, C.; Paillasse, M.R.; Noguer, E.; Dalenc, F.; Payre, B.; Jordan, V.C.; Record, M.; Silvente-Poirot, S.; Poirot, M. 5,6-Epoxy-cholesterols contribute to the anticancer pharmacology of tamoxifen in breast cancer cells (2013), Biochem. Pharmacol., 86, 175-189.
[Poirot 2013] Poirot, M.; Silvente-Poirot, S. Cholesterol-5,6-epoxides: chemistry, biochemistry, metabolic fate and cancer (2013), Biochimie, 95, 622-631.
[Silvente-Poirot 2012] Silvente-Poirot, S.; Poirot, M. Cholesterol epoxide hydrolase and cancer (2012), Curr. Opin. Pharmacol., 12, 696-703.
[Voisin 2017] Voisin, M.; de Medina, P.; Mallinger, A.; Dalenc, F.; Huc-Claustre, E.; et, al. Identification of a tumor-promoter cholesterol metabolite in human breast cancers acting through the glucocorticoid receptor (2017), Proc. Natl. Acad. Sci. USA, 114, E9346-E9355.
[Poirot 2018] Poirot, M.; Soules, R.; Mallinger, A.; Dalenc, F.; Silvente-Poirot, S. Chemistry, biochemistry, metabolic fate and mechanism of action of 6-oxo-cholestan-3beta,5alpha-diol (OCDO), a tumor promoter and cholesterol metabolite (2018), Biochimie, 153, 139-149 .
[Griffiths 2019] Griffiths, W.J.; Yutuc, E.; Abdel-Khalik, J.; Crick, P.J.; Hearn, T.; Dickson, A.; Bigger, B.W.; Hoi-Yee Wu, T.; Goenka, A.; Ghosh, A.; Jones, S.A.; Covey, D.F.; Ory, D.S.; Wang, Y. Metabolism of non-enzymatically derived oxysterols clues from sterol metabolic disorders (2019), Free Radic. Biol. Med., 144, 124-133 .